MNXR203511: reaction in the MetaNetX namespace

Reaction: holo-[peptidyl-carrier protein] (MNXM1090317) + L-lysyl-5'-AMP (MNXM1129581) = L-lysyl-[peptidyl-carrier protein] (MNXM1563499) + AMP (MNXM728294)
Not balanced or not checked.

The same reaction in each source database:
- Rhea 82155: L-lysyl-5'-AMP + holo-[peptidyl-carrier protein] = L-lysyl-[peptidyl-carrier protein] + AMP + H(+)
